MNXR113271: S-adenosyl-L-methionine:3-methoxy-4',5-dihydroxy-trans-stilbene 5-O-methyltransferase

Reaction: S-adenosyl-L-homocysteine (MNXM1102167) + H(+) (MNXM1) + pterostilbene (MNXM2720) = S-adenosyl-L-methionine (MNXM1363767) + 3-methoxy-4',5-dihydroxy-trans-stilbene (MNXM2938)
Mass and charge balanced.
Compounds:
- S-adenosyl-L-homocysteine (MNXM1102167; chebi:57856), C14H20N6O5S, charge 0, SMILES NC1=NC=NC2=C1N=CN2[C@@H]1O[C@H](CSCC[C@H]([NH3+])C(=O)[O-])[C@@H](O)[C@H]1O
- H(+) (MNXM1; mnx:PROTON), H, charge 1, SMILES [H+]
- pterostilbene (MNXM2720; chebi:8630), C16H16O3, charge 0, SMILES COC1=CC(/C=C/C2=CC=C(O)C=C2)=CC(OC)=C1
- S-adenosyl-L-methionine (MNXM1363767; chebi:59789), C15H23N6O5S, charge 1, SMILES C[S+](CC[C@H]([NH3+])C(=O)[O-])C[C@H]1O[C@@H](N2C=NC3=C2N=CN=C3N)[C@H](O)[C@@H]1O
- 3-methoxy-4',5-dihydroxy-trans-stilbene (MNXM2938; chebi:63672), C15H14O3, charge 0, SMILES COC1=CC(O)=CC(/C=C/C2=CC=C(O)C=C2)=C1
EC numbers: 2.1.1.240 (trans-resveratrol di-O-methyltransferase)

The same reaction in each source database:
- KEGG R09871 (S-adenosyl-L-methionine:3-methoxy-4',5-dihydroxy-trans-stilbene 5-O-methyltransferase): S-Adenosyl-L-methionine + 3-Methoxy-4',5-dihydroxy-trans-stilbene <=> S-Adenosyl-L-homocysteine + Pterostilbene
- MetaCyc RXN-11896 (3-methoxy-4',5-dihydroxy-trans-stilbene methyltransferase): S-adenosyl-L-methionine + 3-methoxy-4',5-dihydroxy-trans-stilbene => pterostilbene + S-adenosyl-L-homocysteine + H+
- Rhea 32107: 3-methoxy-4',5-dihydroxy-trans-stilbene + S-adenosyl-L-methionine = pterostilbene + S-adenosyl-L-homocysteine + H(+)
- ModelSEED rxn16711 (S-adenosyl-L-methionine:3-Methoxy-4',5-dihydroxy-trans-stilbene 5-O-methyltransferase; 3-methoxy-4',5-dihydroxy-trans-stilbene methyltransferase; R09871): S-Adenosyl-L-methionine + 3-Methoxy-4',5-dihydroxy-trans-stilbene = S-Adenosyl-homocysteine + H+ + Pterostilbene
